Regulon: AlgR regulon
Organism: Shewanella frigidimarina NCIMB 400
Source: RegPrecise 3
Regulator type: Transcription factor
Regulation mode: repressor
Size: 6 genes in 2 operons
Method: comparative genomics reconstruction; positions are relative to the first gene's start codon
Biological process: Alginate utilization
Effector: Glucuronate; Galacturonate
Regulator family: GntR/Others
Regulator locus tag: Sfri_3102
Regulog: AlgR - Shewanellaceae

Regulated operons:
- algL1-algL2-kdgF-algT-kdgK. Site: TAATTGGTAAAACAATTT at -673 (score 5.6). Genes: algL1 (Sfri_3103): Alginate lyase precursor (EC 4.2.2.3); algL2 (Sfri_3104): poly(beta-D-mannuronate) lyase (EC 4.2.2.3); kdgF (Sfri_3105): Pectin degradation protein KdgF; algT (Sfri_3106): Predicted mannuronate transporter; kdgK (Sfri_3107): 2-dehydro-3-deoxygluconate kinase (EC 2.7.1.45).
- algR. Site: AAATTGTTTTACCAATTA at -192 (score 5.6). Genes: algR (Sfri_3102): Alginate utilization operon transcriptional repressor, AlgR.
